MNXR116627: RXN-10988.c

Reaction: vibriobactin + 7 H2O = 2 L-threonine + norspermidine + 3 2,3-dihydroxybenzoate
Mass and charge balanced.
Compounds:
- vibriobactin (MNXM13259; chebi:9973), C35H39N5O11, charge 0, SMILES C[C@@H]1OC(C2=C(O)C(O)=CC=C2)=N[C@H]1C(=O)NCCCN(CCCNC(=O)C1=CC=CC(O)=C1O)C(=O)[C@H]1N=C(C2=CC=CC(O)=C2O)O[C@@H]1C
- H2O (WATER; mnx:WATER), H2O, charge 0, SMILES [H]O[H]
- L-threonine (MNXM142; chebi:57926), C4H9NO3, charge 0, SMILES C[C@@H](O)[C@H]([NH3+])C(=O)[O-]
- norspermidine (MNXM2217; chebi:57920), C6H20N3, charge 3, SMILES [NH3+]CCC[NH2+]CCC[NH3+]
- 2,3-dihydroxybenzoate (MNXM455; chebi:36654), C7H5O4, charge -1, SMILES O=C([O-])C1=C(O)C(O)=CC=C1

The same reaction in each source database:
- MetaCyc RXN-10988: 3 2,3-dihydroxybenzoate + 2 L-threonine + norspermidine = vibriobactin + 7 H2O
- ModelSEED rxn21287 (RXN-10988.c): 2 L-Threonine + 3 2,3-Dihydroxybenzoate + Bis(3-aminopropyl)amine = 7 H2O + Vibriobactin
